A glycan

Properties
Mass: 2774.5 (Asn)
Composition: (Gal)3 (GlcNAc)6 (Man)3 (Neu5Ac)2 (Asn)1

Name of this glycan: (Gal)3 (GlcNAc)6 (Man)3 (Neu5Ac)2 (Asn)1
KEGG glycan G05601

Cross-references
CCSD
GlyTouCan: G24371XA
JCGGDB: JCGG-STR007148
